MSH2 (SGD:S000005450)
Organism: Saccharomyces cerevisiae S288C
Type: Gene Ontology causal activity model

Annotated activities:
- MSH2 has ATP binding [PMID 9545323]
- MSH2 has ATP hydrolysis activity [PMID 9819445]
- MSH2 has double-strand/single-strand DNA junction binding [PMID 16781730]
- MSH2 has four-way junction DNA binding [PMID 9018043]
- MSH2 acts in replication fork arrest [PMID 27045900]
- MSH2 acts in removal of nonhomologous ends [PMID 9256462]
- MSH2 acts in meiotic mismatch repair [PMID 16702432]
- MSH2 acts in meiotic mismatch repair involved in reciprocal meiotic recombination [PMID 41242522]
- MSH2 acts in DNA recombination [PMID 15920474]
- MSH2 acts in meiotic gene conversion [PMID 1334021]
- MSH2 acts in mismatch repair [PMID 10523644]
- MSH2 acts in interstrand cross-link repair [PMID 22912599]
- MSH2 acts in silent mating-type cassette heterochromatin formation [PMID 16157874]
- MSH2 acts in mitotic recombination [PMID 8849883]
Other statements:
- MSH2 (contributes to DNA insertion or deletion binding) [PMID 8805366]
- MSH2 (contributes to Y-form DNA binding) [PMID 16781730]
- MSH2 (contributes to guanine/thymine mispair binding) [PMID 8816473]
- MSH2 (contributes to heteroduplex DNA loop binding) [PMID 16781730]
- MSH2 (contributes to single base insertion or deletion binding) [PMID 9111312]
- MSH2 (located in nuclear chromosome) [PMID 10882115]
- MSH2 (located in nucleus) [PMID 14562095]
- MSH2 (part of MutSalpha complex) [PMID 8816473]
- MSH2 (part of MutSbeta complex) [PMID 8805366]